A KEGG ortholog group

## Pathways
* Cytokine-cytokine receptor interaction (map04060)
* Viral protein interaction with cytokine and cytokine receptor (map04061)
* TNF signaling pathway (map04668)
* Inflammatory bowel disease (map05321)

## Functional classification
* KEGG Orthology (KO) > Brite Hierarchies > Protein families: signaling and cellular processes > Cytokine receptors
* KEGG Orthology (KO) > Brite Hierarchies > Protein families: signaling and cellular processes > CD molecules
* Cytokine receptors > Interleukin receptor families > IL1 receptor family
* CD molecules > Proteins

The ortholog described above: interleukin 18 receptor 1
KEGG ortholog K05173
Symbol: IL18R1, IL1RRP, CD218a

## Genes in model organisms
* Homo sapiens (human): IL18R1
* Mus musculus (house mouse): Il18r1
* Rattus norvegicus (rat): Il18r1

## Cross-references
* GO: 0042008

## References
* Parnet P et al. IL-1Rrp is a novel receptor-like molecule similar to the type I interleukin-1 receptor and its homologues T1/ST2 and IL-1R AcP. J Biol Chem 271:3967-70 (1996) PMID:8626725
